Pathway: menaquinone biosynthesis
Organism: Vibrio vulnificus (strain CMCP6)

Class: Quinol/quinone metabolism

Member: 2-succinyl-5-enolpyruvyl-6-hydroxy-3-cyclohexene-1-carboxylate synthase, gene menD (VV1_3172), UniProt Q8D820, EC 2.2.1.9
  isochorismate + 2-oxoglutarate + H(+) = 5-enolpyruvoyl-6-hydroxy-2-succinyl-cyclohex-3-ene-1-carboxylate + CO2 [RHEA:25593]
  Cofactors: Mg(2+), Mn(2+), thiamine diphosphate
  Evidence for the pathway: by sequence model

Sub-pathway: menaquinol from 1,4-dihydroxy-2-naphthoate
Step 2 of 2: Ubiquinone/menaquinone biosynthesis C-methyltransferase UbiE, gene ubiE (VV1_0909), UniProt Q8DDP9, EC 2.1.1.163, 2.1.1.201
  a 2-demethylmenaquinol + S-adenosyl-L-methionine = a menaquinol + S-adenosyl-L-homocysteine + H(+) [RHEA:42640]
  a 2-methoxy-6-(all-trans-polyprenyl)benzene-1,4-diol + S-adenosyl-L-methionine = a 5-methoxy-2-methyl-3-(all-trans-polyprenyl)benzene-1,4-diol + S-adenosyl-L-homocysteine + H(+) [RHEA:28286]
  Function: Methyltransferase required for the conversion of demethylmenaquinol (DMKH2) to menaquinol (MKH2) and the conversion of 2-polyprenyl-6-methoxy-1,4-benzoquinol (DDMQH2) to 2-polyprenyl-3-methyl-6-methoxy-1,4-benzoquinol (DMQH2).
  Evidence for the pathway: by sequence model
